Ligand: LGALS3
Organism: Homo sapiens
Protein name: Galectin-3

Receptors in cell-cell communication lists:
LAG3 (Lymphocyte activation gene 3 protein): listed by ConnectomeDB2025, ICELLNET (via LIANA), ICELLNET v2, LIANA consensus, NicheNet v2, connectomeDB2020; Checkpoint: Lag3; secreted ligand; inferred from the human pair; PMID 25691328
ENG (Endoglin): listed by Cellinker (via LIANA), ConnectomeDB2025, LIANA consensus, NicheNet v2; PMID 31540324
MCAM (Cell surface glycoprotein MUC18): listed by Cellinker (via LIANA), ConnectomeDB2025, LIANA consensus, NicheNet v2; PMID 28364041
MERTK (Tyrosine-protein kinase Mer): listed by CellPhoneDB v5, ConnectomeDB2025, OmniPath ligrecextra; Signaling by Galectin; ligand-receptor; PMID 35711472
PTPRK (Receptor-type tyrosine-protein phosphatase kappa): listed by Baccin 2019 (via LIANA), NicheNet v1, NicheNet v2; predicted
ANXA2 (Annexin A2): listed by Cellinker (via LIANA), NicheNet v2
ITGB1 (Integrin beta-1): listed by ConnectomeDB2025, NicheNet v1; inferred from the human pair; predicted; PMID 38793619
ITGB4 (Integrin beta-4): listed by ConnectomeDB2025, NicheNet v1; predicted; PMID 29549127
CADM1 (Cell adhesion molecule 1): listed by NicheNet v1; predicted
CD6 (T-cell differentiation antigen CD6): listed by NicheNet v1; predicted
CDH5 (Cadherin-5): listed by ConnectomeDB2025; PMID 28364041
CFTR (Cystic fibrosis transmembrane conductance regulator): listed by NicheNet v1; predicted
CLEC7A (C-type lectin domain family 7 member A): listed by NicheNet v1; predicted
COLEC12 (Collectin-12): listed by NicheNet v1; predicted
CUBN (Cubilin): listed by NicheNet v1; predicted
EGFR (Epidermal growth factor receptor): listed by NicheNet v1; predicted
FAS (Tumor necrosis factor receptor superfamily member 6): listed by NicheNet v1; predicted
FCGR2A (Low affinity immunoglobulin gamma Fc region receptor II-a): listed by NicheNet v1; predicted
FCGR2B (Low affinity immunoglobulin gamma Fc region receptor II-b): listed by NicheNet v1; predicted
FLT4 (Vascular endothelial growth factor receptor 3): listed by NicheNet v1; predicted
GPR35 (G protein-coupled receptor 35): listed by NicheNet v1; predicted
GPR52 (G protein-coupled receptor 52): listed by NicheNet v1; predicted
GPR55 (G protein-coupled receptor 55): listed by NicheNet v1; predicted
IL13RA2 (Interleukin-13 receptor subunit alpha-2): listed by ConnectomeDB2025; inferred from the human pair; PMID 29427412
ITGA2 (Integrin alpha-2): listed by NicheNet v1; predicted
ITGB3 (Integrin beta-3): listed by ConnectomeDB2025; PMID 28893801
LPAR1 (Lysophosphatidic acid receptor 1): listed by NicheNet v1; predicted
MRC2 (C-type mannose receptor 2): listed by NicheNet v1; predicted
MUC1 (Mucin-1): listed by ConnectomeDB2025; PMID 28731466
NPTN (Neuroplastin): listed by NicheNet v1; predicted
P2RY12 (P2Y purinoceptor 12): listed by NicheNet v1; predicted
PECAM1 (Platelet endothelial cell adhesion molecule): listed by ConnectomeDB2025; PMID 28364041
PTPRZ1 (Receptor-type tyrosine-protein phosphatase zeta): listed by NicheNet v1; predicted
RTN4RL2 (Reticulon-4 receptor-like 2): listed by NicheNet v1; predicted
SCARA3 (Scavenger receptor class A member 3): listed by NicheNet v1; predicted
SDK1 (Protein sidekick-1): listed by NicheNet v1; predicted
SDK2 (Protein sidekick-2): listed by NicheNet v1; predicted
SLC1A5 (Neutral amino acid transporter B(0)): listed by NicheNet v1; predicted
SPN (Leukosialin): listed by NicheNet v1; predicted
TFRC (Transferrin receptor protein 1): listed by NicheNet v1; predicted
TGFBR2 (TGF-beta receptor type-2): listed by NicheNet v1; predicted
TYRO3 (Tyrosine-protein kinase receptor TYRO3): listed by ConnectomeDB2025; PMID 32664510